MNXR152821: Acyl-CoA dehydrogenase (tetradecanoyl-CoA)

Reaction: NADH + (2E)-tetradecenoyl-CoA + H(+) = tetradecanoyl-CoA + NAD(+)
Mass and charge balanced.
EC numbers: 1.3.99.3 (Transferred entry: 1.3.8.7, 1.3.8.8 and 1.3.8.9)

The same reaction in each source database:
- BiGG ACOAD6 (Acyl-CoA dehydrogenase (tetradecanoyl-CoA)): H+ + Nicotinamide adenine dinucleotide - reduced + Trans-Tetradec-2-enoyl-CoA = Nicotinamide adenine dinucleotide + Tetradecanoyl-CoA (n-C14:0CoA)
- ModelSEED rxn10014 (acyl-CoA dehydrogenase (tetradecanoyl-CoA); ACOAD6): NAD + Myristoyl-CoA = NADH + H+ + (2E)-Tetradecenoyl-CoA
- VMH ACOAD6rev: h + Nicotinamide adenine dinucleotide - reduced + trans-Tetradec-2-enoyl-CoA => Nicotinamide adenine dinucleotide + Tetradecanoyl-CoA (n-C14:0CoA)
